EG12385-MONOMER (cpd29239) in ModelSEED biochemistry

Formed in:
- MONOMER0-4189 + RCSB-MONOMER <=> CPLX0-7884 + EG12385-MONOMER (rxn28768)
Consumed in:
- EG12385-MONOMER + MONOMER0-4194 <=> MONOMER0-4189 + RCSC-MONOMER (rxn28766)